L-nicotianamine biosynthesis (MetaCyc pathway; reactions matched in BKMS-react)

1. 3 S-adenosyl-L-methionine = 3 S-methyl-5'-thioadenosine + nicotianamine
   enzyme: nicotianamine synthase (EC 2.5.1.43) [Arabidopsis thaliana NAS1, NAS2, NAS3, NAS4]
   note: multi-step reaction; natural substrates, multi-step reaction
   ids: KEGG R00075; MetaCyc 2.5.1.43-RXN; BRENDA BR47667
Gene names in square brackets are Swiss-Prot proteins with that EC number.